Type: peptide

Targets:
AT1 receptor [Agtr1b|Agtr1a] (agonist, partial agonist; pEC50 8.8; rat; PMID 7499361)
AT1 receptor [AGTR1] (antagonist; pKd 9.4; human; PMID 11901215)

Ligand: [Sar1,Ile8]Ang-II